Firemaster 550
Microtus ochrogaster, Comparative Toxicogenomics Database, MeSH C000591741

Interactions in context:
- [Flame Retardants results in increased abundance of Firemaster 550] which affects the expression of ANGPTL4 mRNA (PMID 37562579)
- [Flame Retardants results in increased abundance of Firemaster 550] which affects the expression of ASCL1 mRNA (PMID 37562579)
- [Flame Retardants results in increased abundance of Firemaster 550] which affects the expression of ASCL2 mRNA (PMID 37562579)
- [Flame Retardants results in increased abundance of Firemaster 550] which affects the expression of CAT mRNA (PMID 37562579)
- [Flame Retardants results in increased abundance of Firemaster 550] which affects the expression of CD36 mRNA (PMID 37562579)
- [Flame Retardants results in increased abundance of Firemaster 550] which affects the expression of CHKA mRNA (PMID 37562579)
- [Flame Retardants results in increased abundance of Firemaster 550] which affects the expression of CHKB mRNA (PMID 37562579)
- [Flame Retardants results in increased abundance of Firemaster 550] which affects the expression of COMT mRNA (PMID 37562579)
- [Flame Retardants results in increased abundance of Firemaster 550] which affects the expression of CPT1A mRNA (PMID 37562579)
- [Flame Retardants results in increased abundance of Firemaster 550] which affects the expression of CSF1R mRNA (PMID 37562579)
- [Flame Retardants results in increased abundance of Firemaster 550] which affects the expression of CXCL12 mRNA (PMID 37562579)
- [Flame Retardants results in increased abundance of Firemaster 550] which affects the expression of CYP11A1 mRNA (PMID 37562579)
- [Flame Retardants results in increased abundance of Firemaster 550] which affects the expression of DCC mRNA (PMID 37562579)
- [Flame Retardants results in increased abundance of Firemaster 550] which affects the expression of EFNB1 mRNA (PMID 37562579)
- [Flame Retardants results in increased abundance of Firemaster 550] which affects the expression of EFNB3 mRNA (PMID 37562579)
- [Flame Retardants results in increased abundance of Firemaster 550] which affects the expression of EMX2 mRNA (PMID 37562579)
- [Flame Retardants results in increased abundance of Firemaster 550] which affects the expression of EPHA5 mRNA (PMID 37562579)
- [Flame Retardants results in increased abundance of Firemaster 550] which affects the expression of EPHB1 mRNA (PMID 37562579)
- [Flame Retardants results in increased abundance of Firemaster 550] which affects the expression of ERBB4 mRNA (PMID 37562579)
- [Flame Retardants results in increased abundance of Firemaster 550] which affects the expression of FABP1 mRNA (PMID 37562579)
- [Flame Retardants results in increased abundance of Firemaster 550] which affects the expression of FABP3 mRNA (PMID 37562579)
- [Flame Retardants results in increased abundance of Firemaster 550] which affects the expression of GAD1 mRNA (PMID 37562579)
- [Flame Retardants results in increased abundance of Firemaster 550] which affects the expression of GLS mRNA (PMID 37562579)
- [Flame Retardants results in increased abundance of Firemaster 550] which affects the expression of GPX1 mRNA (PMID 37562579)
- [Flame Retardants results in increased abundance of Firemaster 550] which affects the expression of GPX4 mRNA (PMID 37562579)
- [Flame Retardants results in increased abundance of Firemaster 550] which affects the expression of GRIN1 mRNA (PMID 37562579)
- [Flame Retardants results in increased abundance of Firemaster 550] which affects the expression of HAND1 mRNA (PMID 37562579)
- [Flame Retardants results in increased abundance of Firemaster 550] which affects the expression of HSD11B2 mRNA (PMID 37562579)
- [Flame Retardants results in increased abundance of Firemaster 550] which affects the expression of HSD17B2 mRNA (PMID 37562579)
- [Flame Retardants results in increased abundance of Firemaster 550] which affects the expression of HTR2A mRNA (PMID 37562579)
- [Flame Retardants results in increased abundance of Firemaster 550] which affects the expression of IGF2 mRNA (PMID 37562579)
- [Flame Retardants results in increased abundance of Firemaster 550] which affects the expression of IL1A mRNA (PMID 37562579)
- [Flame Retardants results in increased abundance of Firemaster 550] which affects the expression of KYAT1 mRNA (PMID 37562579)
- [Flame Retardants results in increased abundance of Firemaster 550] which affects the expression of LPL mRNA (PMID 37562579)
- [Flame Retardants results in increased abundance of Firemaster 550] which affects the expression of MMP2 mRNA (PMID 37562579)
- [Flame Retardants results in increased abundance of Firemaster 550] which affects the expression of NEUROG1 mRNA (PMID 37562579)
- [Flame Retardants results in increased abundance of Firemaster 550] which affects the expression of NR3C1 mRNA (PMID 37562579)
- [Flame Retardants results in increased abundance of Firemaster 550] which affects the expression of NRG1 mRNA (PMID 37562579)
- [Flame Retardants results in increased abundance of Firemaster 550] which affects the expression of NRP1 mRNA (PMID 37562579)
- [Flame Retardants results in increased abundance of Firemaster 550] which affects the expression of NRXN3 mRNA (PMID 37562579)
- [Flame Retardants results in increased abundance of Firemaster 550] which affects the expression of NTN1 mRNA (PMID 37562579)
- [Flame Retardants results in increased abundance of Firemaster 550] which affects the expression of NTRK2 mRNA (PMID 37562579)
- [Flame Retardants results in increased abundance of Firemaster 550] which affects the expression of PAX6 mRNA (PMID 37562579)
- [Flame Retardants results in increased abundance of Firemaster 550] which affects the expression of PTGS2 mRNA (PMID 37562579)
- [Flame Retardants results in increased abundance of Firemaster 550] which affects the expression of PTN mRNA (PMID 37562579)
- [Flame Retardants results in increased abundance of Firemaster 550] which affects the expression of ROBO1 mRNA (PMID 37562579)
- [Flame Retardants results in increased abundance of Firemaster 550] which affects the expression of ROBO2 mRNA (PMID 37562579)
- [Flame Retardants results in increased abundance of Firemaster 550] which affects the expression of SEMA3A mRNA (PMID 37562579)
- [Flame Retardants results in increased abundance of Firemaster 550] which affects the expression of SHANK3 mRNA (PMID 37562579)
- [Flame Retardants results in increased abundance of Firemaster 550] which affects the expression of SLC12A5 mRNA (PMID 37562579)
- [Flame Retardants results in increased abundance of Firemaster 550] which affects the expression of SLC1A3 mRNA (PMID 37562579)
- [Flame Retardants results in increased abundance of Firemaster 550] which affects the expression of SLC27A4 mRNA (PMID 37562579)
- [Flame Retardants results in increased abundance of Firemaster 550] which affects the expression of SLC6A4 mRNA (PMID 37562579)
- [Flame Retardants results in increased abundance of Firemaster 550] which affects the expression of SLIT1 mRNA (PMID 37562579)
- [Flame Retardants results in increased abundance of Firemaster 550] which affects the expression of SLIT2 mRNA (PMID 37562579)
- [Flame Retardants results in increased abundance of Firemaster 550] which affects the expression of SOD1 mRNA (PMID 37562579)
- [Flame Retardants results in increased abundance of Firemaster 550] which affects the expression of SOD2 mRNA (PMID 37562579)
- [Flame Retardants results in increased abundance of Firemaster 550] which affects the expression of SOX2 mRNA (PMID 37562579)
- [Flame Retardants results in increased abundance of Firemaster 550] which affects the expression of THRA mRNA (PMID 37562579)
- [Flame Retardants results in increased abundance of Firemaster 550] which affects the expression of TLR4 mRNA (PMID 37562579)
- [Flame Retardants results in increased abundance of Firemaster 550] which affects the expression of VHL mRNA (PMID 37562579)
